cup-11 (WB:WBGene00000850)
Organism: Caenorhabditis elegans
Type: Gene Ontology causal activity model

Annotated activities:
- WBGene00000850 acts causally upstream of or within endocytosis [mutant phenotype: PMID 11560892]